Acquired pure red cell aplasia
KEGG disease H01586
Category: Hematologic disease

Pure red cell aplasia (PRCA) is a rare condition characterised by selective inhibition and the absence of red cell precursors in the bone marrow with consequent anaemia and reticulocytopenia in the presence of normal granulocytic and megakaryocytic lineages. RPCA can be classified into congenital and acquired. Congenital PRCA is also known as Diamond-Blackfan anemia and is a disease of infancy and early childhood. The aetiology of acquired PRCA can be subclassified into primary and secondary. Primary PRCA is defined when no aetiology can be identified using available investigations. The causes of secondary PRCA are again diverse and can be due to infections (viral, bacterial, etc.), drugs (erythropoietin, carbamazepine, etc.), collagen vascular disorders (rheumatoid arthritis, systemic lupus erythematosus, etc.), malignancies (e.g. thymoma), ABO-incompatible haematopoietic stem cell transplantation, and pregnancy. Depending on the cause, the course can be acute and self-limiting or chronic with rare spontaneous remissions. PRCA can be easily diagnosed when isolated anaemia, in the presence of normal white cell and platelet counts, is associated with a marrow of normal cellularity in which there is an almost complete absence of erythroblasts but normal myeloid cells and megakaryocytes. Primary, or secondary PRCA not responding to treatment of the underlying diseases, is treated as an immunologically-mediated disease. The therapeutic plan usually focuses on the sequential use of various immunosuppressive therapies until a remission is obtained.

## Drugs
  Triamcinolone acetonide
  Dexamethasone
  Hydrocortisone sodium succinate
  Prednisolone sodium phosphate
  Prednisone
  Methylprednisolone sodium succinate

## Classification
  Human diseases in ICD-11 classification > 03 Diseases of the blood or blood-forming organs > Anaemias or other erythrocyte disorders > Pure red cell aplasia > 3A61  Acquired pure red cell aplasia

## Comment
  See also H00237.

## Cross-references
  ICD-11: 3A61
  MeSH: D012010

## References
  Malhotra P et al. Spectrum of pure red cell aplasia in adult population of north-west India. Hematology 13:88-91 (2008) doi:10.1179/102453308X315979
  Sawada K et al. Acquired pure red cell aplasia: updated review of treatment. Br J Haematol 142:505-14 (2008) doi:10.1111/j.1365-2141.2008.07216.x
